A pathway in Gallus gallus.


Also drawn, without a connecting line: Q76FQ4_CHICK; MSH6; EXO1; MLH1; PCNA_CHICK; XR_026966.1; POLD1; RFC1

Members (9): XR_026966.1, POLD1, Q76FQ4_CHICK, RFC1, MSH6, MLH1, EXO1, PCNA_CHICK, RFA1_CHICK

Pathway name: Mismatch repair
Organism: Gallus gallus. WikiPathways WP802.
This pathway was inferred from Homo sapiens pathway WP531(r29611)] with a 85% conversion rate.
Classified as: mismatch repair pathway

DNA mismatch repair is a system for recognizing and repairing erroneous insertion, deletion and mis-incorporation of bases that can arise during DNA replication and recombination, as well as repairing some forms of DNA damage

Source: Wikipedia

References:
- Iyer RR et al. (2006) DNA mismatch repair: functions and mechanisms. Chem Rev. PMID 16464007